Regulon: HrcA regulon
Organism: Bifidobacterium adolescentis ATCC 15703
Source: RegPrecise 3
Regulator type: Transcription factor
Regulation mode: repressor
Size: 4 genes in 3 operons
Method: comparative genomics reconstruction; positions are relative to the first gene's start codon
Biological process: Heat shock response
Effector: Heat shock
Regulator family: HrcA
Regulator locus tag: BAD_0828
Regulog: HrcA - Bifidobacteriaceae

Regulated operons:
Operon groL
  Sites: TTGGCACTCTCGACGTGAGAGTGCTAA at -137 (score 7); TTAGCACTCGACGAGTGAGAGTGATAA at -102 (score 7.1)
  groL (BAD_0565): Heat shock protein 60 family chaperone GroEL
Operon hrcA-dnaJ
  Site: TTAGCACTCCGGGCGCCGGAGTGCTAA at -115 (score 7.1)
  hrcA (BAD_0828): Heat-inducible transcription repressor HrcA
  dnaJ (BAD_0827): Chaperone protein DnaJ
Operon groS
  Site: TTAGCACTCGAGTTGGCAGAGTGCTAA at -146 (score 7.4)
  groS (BAD_0292): Heat shock protein 60 family co-chaperone GroES
